Kinetic measurements of one enzymatic reaction
Geobacillus stearothermophilus: xylan 1,4-beta-xylosidase (EC 3.2.1.37), xynB2 (Q09LZ0). Source: Identification of the catalytic residues in family 52 glycoside hydrolase, a beta-xylosidase from Geobacillus stearothermophilus T-6 (PMID 12738774).
  forward direction; recombinant; pH 7, 40 °C; Km(2,5-Dinitrophenyl-beta-D-xylopyranoside) 0.00067 M, kcat/Km(2,5-Dinitrophenyl-beta-D-xylopyranoside) 9.5e+04 M^-1 s^-1, kcat 64 s^-1
  forward direction
Thermoanaerobacter saccharolyticum: xylan 1,4-beta-xylosidase (EC 3.2.1.37), xynB (P36906). Source: A Case for Reverse Protonation: Identification of Glu160 as an Acid/Base Catalyst in Thermoanaerobacterium saccharolyticum beta-Xylosidase and Detailed Kinetic Analysis of a Site-Directed Mutant (PMID 12146939).
  forward direction; rate law Michaelis-Menten; recombinant; pH 5.5, 37 °C; concentration(2,5-Dinitrophenyl-beta-D-xylopyranoside) 1.54e-06 to 7.7e-05 M, kcat/Km(2,5-Dinitrophenyl-beta-D-xylopyranoside) 6.7e+05 M^-1 s^-1, kcat 7.3 s^-1, Km(2,5-Dinitrophenyl-beta-D-xylopyranoside) 1.1e-05 M, pKa 5.15
  forward direction

Reaction: H2O + 2,5-Dinitrophenyl-beta-D-xylopyranoside <-> D-Xylose + 2,5-Dinitrophenol (SABIO-RK)